PCAT29 (Homo sapiens): relations recorded in Comparative Toxicogenomics Database

PCAT29 is affected by Aflatoxin B2 alpha [PMID 30157460]; N-Nitrosopyrrolidine [PMID 32234424]; benzo[a]pyrene [PMID 32234424]; rotenone [PMID 29955902].